# CWF19L2
Organism: Homo sapiens
Identifier: Q2TBE0
Protein name: Pre-mRNA splicing factor CWF19L2

Regulation collected from pathway and interaction resources:
Binding partners, no direction known: CALCOCO1 [HuRI, IntAct; PMID 25416956, 32296183]; GFAP [HuRI, IntAct; PMID 32296183, 32814053]; MAD1L1 [HuRI, IntAct; PMID 25416956, 32296183]; MEOX1 [HuRI, IntAct; PMID 25416956, 32296183]; NAB2 [HuRI, IntAct; PMID 25416956, 32296183]; RINT1 [HuRI, IntAct; PMID 25416956, 32296183]; SF3B4 [HuRI, IntAct; PMID 25416956, 32296183]; SNW1 [HINT, HuRI, IntAct; PMID 33961781, 32296183]; TRIM27 [HuRI, IntAct; PMID 25416956, 32296183]; TRIM37 [HuRI, IntAct; PMID 25416956, 32296183]; TRIM54 [HuRI, IntAct; PMID 25416956, 32296183]; TRIM9 [HuRI, IntAct; PMID 25416956, 32296183]

Intercellular roles and location: intracellular